Possible Homo sapiens genes, matched automatically to the figure's text: CYP2E1, C2, QPRT

Caption: Biosynthesis of AhR ligands from tryptophan metabolism. Tryptophan is metabolized into various AhR ligands. a In the gastrointestinal tract, various bacterial species in the microbiota can metabolize tryptophan to products with AhR agonistic effects. b Cruciferous vegetables produce the tryptophan metabolite glucosinolate via a hydrolysis reaction, yielding the AhR protoagonist I3C. In the stomach, I3C is metabolized by an acid-condensation reaction to AhR ligands 6-formylindolo(3,2-b)carbazole (FICZ), DIM and LTr1. c Host metabolites such as IS and IAA, with AhR agonistic effect, are primarily derived from tryptophan metabolism through the kynurenine pathway, with other ligands generated by ultraviolet exposure and oxidative reactions. B1: indole-3-acetaldehyde; B2: S-(indolylmethylthiohydroximoyl) l-cysteine; B3: indolylmethyl thiohydroximate; TPH: tryptophan hydroxylase
Paper: Aryl hydrocarbon receptor activation mediates kidney disease and renal cell carcinoma. Hui Zhao, et al. J Transl Med. 2019;17:302. PMC6727512, F3
Pathway figure: Biosynthesis of AhR ligands from tryptophan metabolism
